Thymidylate kinase (CDC8, YJR057W, UniProt P00572); also called dTMP kinase

Organism: Saccharomyces cerevisiae S288C
EC: 2.7.4.9
General function: Involved in thymidylate kinase activity
Specific function: Catalyzes the conversion of dTMP to dTDP

Pathways:
Pyrimidine metabolism (PW002469); Pyrimidine metabolism (ec00240)

Reactions:
Adenosine triphosphate + 5-Thymidylic acid <=> dTDP + ADP

Metabolites:
Adenosine triphosphate; 5-Thymidylic acid; dTDP; ADP

Gene Ontology:
Function: catalytic activity; ATP binding; transferase activity; transferase activity, transferring phosphorus-containing groups; phosphotransferase activity, phosphate group as acceptor; thymidylate kinase activity; binding; nucleoside binding; purine nucleoside binding; adenyl nucleotide binding; adenyl ribonucleotide binding
Process: pyrimidine nucleotide metabolic process; metabolic process; pyrimidine nucleotide biosynthetic process; nitrogen compound metabolic process; cellular nitrogen compound metabolic process; pyrimidine nucleoside diphosphate biosynthetic process; nucleobase, nucleoside, nucleotide and nucleic acid metabolic process; pyrimidine deoxyribonucleoside diphosphate biosynthetic process; nucleobase, nucleoside and nucleotide metabolic process; dTDP biosynthetic process; nucleoside phosphate metabolic process; nucleotide metabolic process

References:
PMID 6088527, PMID 6371491, PMID 8840504, PMID 8641269, PMID 14562106, PMID 9253404, PMID 9521686